HOXA7 (homeobox A7)
Signalling relations curated in SPIKE. Organism: Homo sapiens.

Upstream: KMT2A activates (+) HOXA7. H3K4 methylation [Guenther 2005, PMID 15941828] [Ansari 2008, PMID 18082152]
Upstream: KMT2A regulates (effect not stated) HOXA7 by transcription regulation [Guenther 2005, PMID 15941828] [Ansari 2008, PMID 18082152]
Upstream: RARA regulates (effect not stated) HOXA7 by transcription regulation [Balmer 2005, PMID 16081280]